RAB38: pathway-derived functional interactions
Reactome functional interaction network. Organism: Homo sapiens.

RAB38 is acted on by [catalysis] HPS1, HPS4.
RAB38 is acted on by [expression control] CTCF.
RAB38 is functionally linked, without direction, to [same complex, shared input] CHM, CHML, RABGGTA, RABGGTB.
RAB38 is functionally linked, without direction, to [same complex] GDI1, GDI2.